Relations of Homo sapiens MMP13 in Comparative Toxicogenomics Database, through Pathway Commons
Pathway Commons computed the links between genes from records about chemicals. Many just mean that two genes share a chemical or a treatment in the cited papers.

MMP13 has its expression controlled by ELF3 [PMID 34250664]; FN1; GPR4 [PMID 32370492]; HMOX1 [PMID 18200630, 23406266]; IL1A; IL1B [PMID 26526931]; ITCH [PMID 35385713]; JAG1 [PMID 35385713]; LEP [PMID 17502362]; NLRP3 [PMID 34791735]; PPARGC1A [PMID 37497868]; S100A4; SIRT1 [PMID 23257246]; TGFB1 [PMID 30165855, 35366062]; TGFB3 [PMID 26526931]; TLR9 [PMID 24273604]; TNF.
MMP13 has its state changed by ABCC4 [PMID 16148020, 22162766]; CES1 [PMID 16185265, 21049984]; CES2 [PMID 16185265, 21049984]; CYP2C19 [PMID 30204913, 30500380]; CYP3A4 [PMID 30204913, 30500380]; EDN1; FADS1 [PMID 16185265]; IL1B; MPO [PMID 26262998, 30204913]; PLA2G5 [PMID 9495842, 16185265]; SMOX [PMID 23707493, 30204913].
MMP13 is affected by (-)-epigallocatechin 3-gallate [PMID 31252129]; 17beta-estradiol [PMID 19416213, 21185374, 30165855]; 2,3,7,8-tetrachlorodibenzodioxine [PMID 15531779, 16120747, 17003102, 17975115, 19372248, 19684285 and 2 more]; 2-(2-amino-3-methoxyphenyl)chromen-4-one [PMID 16948116]; 2-deoxy-D-glucose [PMID 21211511, 27931795]; 2-palmitoylglycerol [PMID 37199045]; 5-aza-2'-deoxycytidine [PMID 17891453]; AICA ribonucleotide [PMID 27688165]; Ammothamnine [PMID 34459104]; Arsenic [PMID 36861143]; Arsenic Trioxide [PMID 26705709, 31734849]; BKM120 [PMID 36139627]; CGP 52608 [PMID 28238834]; Chitosamine [PMID 15144122, 17337215, 17925024, 18080321, 19656660]; Copper [PMID 20971185]; Dulaglutide [PMID 32004530]; Glucosamine [PMID 15144122, 17337215, 17925024, 18080321, 19656660]; L-ascorbic acid [PMID 26526931]; L-proline betaine [PMID 32417162]; LY294002 [PMID 20338993]; Malonoben [PMID 16948116]; N-acetyl-L-cysteine [PMID 17395008, 34791735]; Nicotine [PMID 17151781]; Platelet Activating Factor [PMID 16386258]; Resveratrol [PMID 18759268, 19011540, 21211511, 22936809, 23257246, 26526931].
MMP13 is affected by S-(1,2-dichlorovinyl)-L-cysteine [PMID 35811015]; SB 203580 [PMID 16948116, 19656660, 20004183]; Selenium [PMID 21144892]; T-2 toxin [PMID 21144892, 22800716, 31299295, 34673134, 35213812]; Thioctic Acid [PMID 24975507]; Trolox [PMID 21211511, 37497868]; U0126 [PMID 20004183]; acrolein [PMID 30204913]; androgen [PMID 15138554]; anthra[1,9-cd]pyrazol-6(2H)-one [PMID 16948116, 20004183, 20338993]; anti-inflammatory agent [PMID 32370492]; apocynin [PMID 21211511]; arachidonic acid [PMID 16185265]; benzene [PMID 14673790, 15036117]; benzo[a]pyrene [PMID 17879257, 20713471, 27901495]; berberine [PMID 26478571]; bicalutamide [PMID 15138554]; bilirubin IXalpha [PMID 20196124]; cadmium atom [PMID 15240111, 20570719, 35301059]; calcitriol [PMID 12040012, 26485663]; chloramphenicol [PMID 20338993]; chloroquine [PMID 24273604]; ciprofloxacin [PMID 16148020]; cisplatin [PMID 37497868]; clindamycin [PMID 20338993].
MMP13 is affected by cordycepin [PMID 24346509]; curcumin [PMID 20338993]; cycloheximide [PMID 19684285]; deguelin [PMID 25322282]; dexamethasone [PMID 26526931]; dibenziodolium [PMID 21211511]; dieckol [PMID 19330880, 33164846]; dihydroxyacetone [PMID 30959092]; dimethyl sulfoxide [PMID 35366062]; dioxygen [PMID 20193091, 24273604]; doxycycline [PMID 17267227, 20338993]; irigenin [PMID 34600870]; isoflavones [PMID 16365062]; isotretinoin [PMID 16185265]; lipopolysaccharide [PMID 17303203, 22687549, 26582142, 34791735, 35385713, 35953652]; manumycin A [PMID 21211511]; masoprocol [PMID 17395008, 21211511]; microcystin-LR [PMID 29518473, 37342990]; minocycline [PMID 20338993]; nalidixic acid [PMID 16148020]; norfloxacin [PMID 16148020]; ofloxacin [PMID 16148020]; ouabain [PMID 28795476]; peptide [PMID 20004183]; permethrin [PMID 37047231].
MMP13 is affected by phorbol 13-acetate 12-myristate [PMID 19656660, 20004183]; platycodin D [PMID 27743553]; prinomastat [PMID 17267227]; quercetin [PMID 21211511, 34791735]; rotenone [PMID 17395008]; sevoflurane [PMID 35953652]; simvastatin [PMID 16274305, 17428261, 31260663]; sodium arsenite [PMID 12679051, 16014739, 34032870]; sotorasib [PMID 36139627]; tetracycline [PMID 17267227]; thymoquinone [PMID 27688165]; trametinib [PMID 36139627]; tributylstannane [PMID 36319700]; trichostatin A [PMID 17891453]; valproic acid [PMID 25979313]; vorinostat [PMID 34250664]; zinc oxide [PMID 27185063].
MMP13 is in a complex with RORA.